Relations of Homo sapiens ECT2 in Comparative Toxicogenomics Database, through Pathway Commons
This database curates links between chemicals and genes. Its gene-to-gene pairs are inferred by rule, often only because both genes are linked to the same chemical, so the cited papers may not show a direct effect.

ECT2 changes the state of PARP1 [PMID 27106762].
ECT2 has its expression controlled by NOG [PMID 27188386]; TP53 [PMID 17982676].
ECT2 has its state changed by AQP7 [PMID 11972053, 32406909]; AQP9 [PMID 11972053, 19341753, 32406909]; AS3MT [PMID 28537708, 32406909]; CTSL [PMID 23968587, 32406909]; GSTO1 [PMID 16930657, 32406909]; PNP [PMID 12928150, 19248796, 32406909]; SLCO1B1 [PMID 16479312, 32406909].
ECT2 is affected by (-)-epigallocatechin 3-gallate [PMID 22079256]; 17beta-estradiol [PMID 16474171]; 2,3,7,8-tetrachlorodibenzodioxine [PMID 20106945, 21570461, 21632981, 22574217, 32109520, 33387578 and 1 more]; 2-methylcholine [PMID 21179406]; 2-palmitoylglycerol [PMID 37199045]; 5-fluorouracil [PMID 17982676]; Dasatinib [PMID 20579391]; Enterolactone [PMID 19167446]; FR900359 [PMID 37730182]; N-Nitrosopyrrolidine [PMID 32234424]; Resveratrol [PMID 19167446]; acrolein [PMID 32699268, 32845096]; aflatoxin B1 [PMID 20106945]; all-trans-retinoic acid [PMID 33167477]; alpha-pinene [PMID 32699268]; aristolochic acid A [PMID 33212167]; arsenite(3-) [PMID 32406909]; benzo[a]pyrene [PMID 20106945, 20504355, 32417428]; benzo[a]pyrene diol epoxide I [PMID 19150397, 20382639]; bisphenol A [PMID 16474171, 25181051, 26982218, 29275510, 32145629]; caffeine [PMID 35688186]; calcitriol [PMID 21592394]; cannabidiol [PMID 27918106]; cisplatin [PMID 21858171, 22023808, 27392435]; cobalt dichloride [PMID 19320972, 19376846].
ECT2 is affected by coumestrol [PMID 19167446]; cyclosporin A [PMID 20106945, 21632981, 25562108]; deoxynivalenol [PMID 31863870]; dicrotophos [PMID 28302478]; dorsomorphin [PMID 27188386]; doxorubicin [PMID 29803840]; genistein [PMID 16474171]; hydrogen peroxide [PMID 21179406]; ivermectin [PMID 32959892]; lucanthone [PMID 21148553]; methylmercury chloride [PMID 34089799]; nickel atom [PMID 25583101]; ochratoxin A [PMID 29098329]; ozone [PMID 32699268, 32845096]; paracetamol [PMID 22230336, 29067470, 33387578]; perfluorononanoic acid [PMID 32588087]; perfluorooctane-1-sulfonic acid [PMID 27153767]; perfluorooctanoic acid [PMID 36326898]; piroxicam [PMID 21858171]; polychlorobiphenyl [PMID 16474171]; potassium chromate [PMID 22079256]; quercetin [PMID 21632981]; silicon dioxide [PMID 25351596, 29341224]; sodium arsenite [PMID 29301061, 29361514]; sunitinib [PMID 31533062].
ECT2 is affected by testosterone [PMID 21592394]; testosterone enanthate [PMID 17440010]; trichostatin A [PMID 15901671, 26272509, 27188386]; volatile organic compound [PMID 32699268].
ECT2 is in a complex with G3BP1.